Solute carrier family 22 member 8 (SLC22A8, UniProt Q8TCC7)

Organism: Homo sapiens

Transport:
Ibuprofen: Extracellular Space => Cytoplasm; transporter in Cell Membrane
Piroxicam: Extracellular Space => Cytoplasm (Active); transporter in Cell Membrane
Zidovudine: Extracellular Space => Cytoplasm (Active); transporter in Cell Membrane